# SVL4, glycerophosphodiester phosphodiesterase like 6 (Arabidopsis thaliana)

Lipid-related gene in the LIPID MAPS Proteome Database (LMP010422). Gene ID 835917. UniProt Q9FGT9.

Synonyms: K21L19.4; K21L19_4; SHV3-like 4; SVL4
Alternate names: glycerophosphodiester phosphodiesterase like 6
EC Number: 3.1.4.46
Catalytic Activity: A glycerophosphodiester + H(2)O = an alcohol + sn-glycerol 3-phosphate. {ECO:0000250 UniProtKB:Q7Y208}.
Similarity: Belongs to the glycerophosphoryl diester phosphodiesterase family. {ECO:0000305}.
Similarity: Contains 2 GP-PDE domains. {ECO:0000255}.
Subcellular Location: Membrane {ECO:0000255}; Single-pass membrane protein {ECO:0000255}.
Tissue Specificity: Expressed in flowers and siliques. {ECO:0000269 PubMed:21323773}.
GO function: glycerophosphodiester phosphodiesterase activity (IEA)
GO process: glycerol metabolic process (IEA); lipid metabolic process (IEA)
GO component: anchored component of membrane (TAS); apoplast (IDA)
Domains: Glycerophosphoryl diester phosphodiesterase; PLC-like phosphodiesterase, TIM beta/alpha-barrel domain